MNXR160552: Phosphatidylglycerol sn-2 palmitoyl delta 3 desaturase (18:1(9Z)/16:1(3E)) chloroplast

Reaction: Phosphatidylglycerol (1-(9Z)-octadecenoyl,2-hexadecanoyl, 18:1(9Z)/16:0) (MNXM146218) + 2 a reduced ferredoxin [iron-sulfur] cluster (MNXM169) + O2 (MNXM735438) = Phosphatidylglycerol (1-(9Z)-octadecenoyl,2-(3E)-hexadecenoyl, 18:1(9Z)/16:1(3E)) (MNXM147277) + 2 an oxidized ferredoxin [iron-sulfur] cluster (MNXM178) + 2 H2O (WATER)
Not balanced or not checked.
Compounds:
- Phosphatidylglycerol (1-(9Z)-octadecenoyl,2-hexadecanoyl, 18:1(9Z)/16:0) (MNXM146218; biggM:pg1819Z160)
- a reduced ferredoxin [iron-sulfur] cluster (MNXM169; metacycM:Reduced-ferredoxins), Fe2S2*8, charge 1, SMILES [*][*][Fe+2]1([*][*])[S-2][Fe+3]([*][*])([*][*])[S-2]1
- O2 (MNXM735438; chebi:15379), O2, charge 0, SMILES O=O
- Phosphatidylglycerol (1-(9Z)-octadecenoyl,2-(3E)-hexadecenoyl, 18:1(9Z)/16:1(3E)) (MNXM147277; biggM:pg1819Z1613E)
- an oxidized ferredoxin [iron-sulfur] cluster (MNXM178; metacycM:Oxidized-ferredoxins), Fe2S2*8, charge 2, SMILES [*][*][Fe+3]1([*][*])[S-2][Fe+3]([*][*])([*][*])[S-2]1
- H2O (WATER; mnx:WATER), H2O, charge 0, SMILES [H]O[H]

The same reaction in each source database:
- BiGG PGD3TDS_OLE_HDE3T_h (Phosphatidylglycerol sn-2 palmitoyl delta 3 desaturase (18:1(9Z)/16:1(3E)) chloroplast): 2 Oxidized ferredoxin + 2 H2O H2O + Phosphatidylglycerol (1-(9Z)-octadecenoyl,2-(3E)-hexadecenoyl, 18:1(9Z)/16:1(3E)) = 2 Reduced ferredoxin + 2 H+ + O2 O2 + Phosphatidylglycerol (1-(9Z)-octadecenoyl,2-hexadecanoyl, 18:1(9Z)/16:0)
